# Dorzolamide hydrochloride and timolol maleate (JP19)
KEGG drug D08493
Also called: Cosopt (TN)

Properties:
- Component: Dorzolamide hydrochloride, Timolol maleate

Efficacy:
- Antiglaucoma

Diseases:
- Open-angle glaucoma

Metabolism:
- Enzyme: CYP2C9, CYP2C19, CYP3A4, CYP2D6

Interactions:
- DDI search

Class:
- Ophthalmic agent
- DG03201  Intraocular pressure lowering agent
- DG03030  Combination of carbonic anhydrase inhibitor and beta blocker
- Metabolizing enzyme substrate
- DG01642  CYP2C9 substrate
- DG01639  CYP2C19 substrate
- DG01644  CYP2D6 substrate
- DG01633  CYP3A/CYP3A4 substrate
- DG02913  CYP3A4 substrate

Products:
- DORZOLAMIDE AND TIMOLOL (Leading Pharma) ,

Classification:
- Anatomical Therapeutic Chemical (ATC) classification > S SENSORY ORGANS > S01 OPHTHALMOLOGICALS > S01E ANTIGLAUCOMA PREPARATIONS AND MIOTICS > S01ED Beta blocking agents > S01ED51 Timolol, combinations
- USP drug classification > Ophthalmic Agents > Ophthalmic Agents, Combinations > Dorzolamide Hydrochloride/ Timolol Maleate
- Therapeutic category of drugs in Japan > 1  Agents affecting nervous system and sensory organs > 13  Agents affecting sensory organs > 131  Ophthalmic agents > 1319  Others
- Drug groups > Ophthalmic agent > DG03201  Intraocular pressure lowering agent > DG03030  Combination of carbonic anhydrase inhibitor and beta blocker
- Drug groups > Metabolizing enzyme substrate > DG01642  CYP2C9 substrate
- Drug groups > Metabolizing enzyme substrate > DG01639  CYP2C19 substrate
- Drug groups > Metabolizing enzyme substrate > DG01644  CYP2D6 substrate
- Drug groups > Metabolizing enzyme substrate > DG01633  CYP3A/CYP3A4 substrate > DG02913  CYP3A4 substrate
- Drugs listed in the Japanese Pharmacopoeia > Chemicals
- Drug metabolizing enzymes and transporters [br08309.html] > Drug metabolizing enzymes

Comment:
- carbonic anhydrase inhibitor / beta-blocker combination
- Dorzolamide is primarily metabolized by CYP2C9, CYP2C19 and CYP3A4.
- Timolol is primarily metabolized by CYP2D6.
- Therapeutic category: 1319
- ATC code: S01ED51
- Product: D08493<JP/US>

Cross-references:
- PubChem: 124490301
